(+)-lariciresinol (cpd25484) in ModelSEED biochemistry

formula C20H24O6, charge 0, mass 360.0; SMILES COc1cc(C[C@H]2CO[C@H](c3ccc(O)c(OC)c3)[C@H]2CO)ccc1O; InChIKey MHXCIKYXNYCMHY-AUSJPIAWSA-N

Synonyms: 4-[(2S,3R,4R)-4-(4-hydroxy-3-methoxybenzyl)-3-(hydroxymethyl)tetrahydrofuran-2-yl]-2-methoxyphenol

MetaCyc CPD-8907; ChEBI 67246

Consumed in:
- NADP + (+)-lariciresinol <=> NADPH + H+ + (+)-Pinoresinol (rxn25063, EC 1.23.1.-, 1.23.1.1)
- NADPH + H+ + (+)-lariciresinol <=> NADP + Secoisolariciresinol (rxn25064, EC 1.23.1.2, 4.2.99.-)